Simplified eicosanoid metabolic pathway
The role of eicosanoids in experimental Lyme arthritis. Carmela L. Pratt, et al. Front Cell Infect Microbiol. 2014;4:69. PMC4036060, F1

Simplified eicosanoid metabolic pathway. Upon tissue damage or infection arachidonic acid (AA) is released from membrane stores by the activity of cytosolic phospholipase 2. The free AA is then acted upon by the primary metabolic enzymes (green) and converted to numerous bioactive compounds (blue).

Candidate Homo sapiens genes, from OCR of the figure and alias matching: COX15, COX7B2, COX8A, LOX, COX10, COX7B, COX11, COX5B, HPGDS, COX4I2, COX5A, COX6B1, COX6A1, COX6A2, COX7A1, COX17, COX6B2, COX8C, COX7A2, COX4I1
